Organism: Pisum sativum (Garden pea) (Lathyrus oleraceus)

Sub-pathway: spermidine from putrescine
Step 1 of 1: Spermidine synthase 1, gene SPDSYN1, UniProt Q9ZTR1, EC 2.5.1.16
  S-adenosyl 3-(methylsulfanyl)propylamine + putrescine = S-methyl-5'-thioadenosine + spermidine + H(+) [RHEA:12721]
Step 1 of 1: Spermidine synthase 2, gene SPDSYN2, UniProt Q9ZTR0, EC 2.5.1.16
  S-adenosyl 3-(methylsulfanyl)propylamine + putrescine = S-methyl-5'-thioadenosine + spermidine + H(+) [RHEA:12721]

Pathway: spermidine biosynthesis (amine and polyamine biosynthesis) in Pisum sativum (Garden pea) (Lathyrus oleraceus).
